# 2-Amino-4,6-dinitrotoluene <=> 2-Amino-4-nitrotoluene
KEGG reaction R08033

Equation:
2-Amino-4,6-dinitrotoluene <=> 2-Amino-4-nitrotoluene

Compounds:
  2-Amino-4,6-dinitrotoluene (C16395, C7H7N3O4)
  2-Amino-4-nitrotoluene (C16398, C7H8N2O2)

Substrate-product pairs:
  2-Amino-4,6-dinitrotoluene / 2-Amino-4-nitrotoluene (RC02112)

Pathways:
  Nitrotoluene degradation (map00633)
  Microbial metabolism in diverse environments (map01120)

Comment:
  unclear reaction
